Excinuclease cho (cho, b1741, UniProt P76213)

Organism: Escherichia coli K-12 MG1655
EC: 3.1.25.-
General function: SOS response
Specific function: Incises the DNA at the 3' side of a lesion during nucleotide excision repair. Incises the DNA farther away from the lesion than UvrC. Not able to incise the 5' site of a lesion. In vitro, the incision activity of Cho is UvrA and UvrB dependent. When a lesion remains because UvrC is not able to induce the 3' incision, Cho incises the DNA. Then UvrC makes the 5' incision. The combined action of Cho and UvrC broadens the substrate range of nucleotide excision repair.

Gene Ontology:
Function: cellular response to DNA damage stimulus; DNA repair; nuclease activity; SOS response